Curated chemical-gene interactions, Comparative Toxicogenomics Database
Organism: Bombyx mori

Interactions in context:
- the compound analog binds to and results in increased activity of OAMB protein (PMID 12489130)
- the compound analog binds to and results in increased activity of TAR2 protein (PMID 12489130)

Compound: Oxazoles (MeSH D010080)
